MNXR176273: UDP-glucose:sterol 3-O-beta-D-glucosyltransferase

Reaction: UDP (MNXM1102128) + H(+) (MNXM1) + solasodine 3-O-beta-D-glucoside (MNXM21800) = solasodine (MNXM1108323) + UDP-alpha-D-glucose (MNXM1364019)
Mass and charge balanced.
EC numbers: 2.4.1.173 (sterol 3beta-glucosyltransferase)

The same reaction in each source database:
- ModelSEED rxn22406 (UDP-glucose:sterol 3-O-beta-D-glucosyltransferase; RXN-12123.c): Solasodine + UDP-GLUCOSE = UDP + beta-D-glucopyranoside, (3beta,22alpha,25R)-spirosol-5-en-3-yl
- ModelSEED rxn37104 (UDP-glucose:sterol 3-O-beta-D-glucosyltransferase; RXN-12123.c.metaexp.CPD-12575; UDP-glucose-sterol beta-glucosyltransferase; UDP-glucose-sterol glucosyltransferase; UDPG-SGTase; UDPG:sterol glucosyltransferase; sterol 3beta-glucosyltransferase; sterol glucosyltransferase; sterol-beta-D-glucosyltransferase; sterol:UDPG glucosyltransferase; uridine diphosphoglucose-poriferasterol glucosyltransferase; uridine diphosphoglucose-sterol glucosyltransferase): UDP-glucose + Solasodine = UDP + beta-D-glucopyranoside, (3beta,22alpha,25R)-spirosol-5-en-3-yl
- ModelSEED rxn37561 (UDPG:sterol glucosyltransferase; STEROL-GLUCOSYLTRANSFERASE-RXN.e.metaexp.CPD-12575_CPD-13080_CPD-13081; UDP-glucose-sterol beta-glucosyltransferase; UDP-glucose-sterol glucosyltransferase; UDP-glucose:sterol 3-O-beta-D-glucosyltransferase; UDPG-SGTase; sterol 3beta-glucosyltransferase; sterol glucosyltransferase; sterol-beta-D-glucosyltransferase; sterol:UDPG glucosyltransferase; uridine diphosphoglucose-poriferasterol glucosyltransferase; uridine diphosphoglucose-sterol glucosyltransferase): UDP-glucose + Solasodine = UDP + beta-D-glucopyranoside, (3beta,22alpha,25R)-spirosol-5-en-3-yl
- ModelSEED rxn37709 (UDP-glucose:sterol 3-O-beta-D-glucosyltransferase; RXN-12123.e): Solasodine + UDP-GLUCOSE = UDP + beta-D-glucopyranoside, (3beta,22alpha,25R)-spirosol-5-en-3-yl
- ModelSEED rxn37710 (UDP-glucose:sterol 3-O-beta-D-glucosyltransferase; RXN-12123.v): Solasodine + UDP-GLUCOSE = UDP + beta-D-glucopyranoside, (3beta,22alpha,25R)-spirosol-5-en-3-yl
- ModelSEED rxn37860 (STEROL-GLUCOSYLTRANSFERASE-RXN.v.araexp.CPD-12575_CPD-13080_CPD-13081; UDP-glucose-sterol beta-glucosyltransferase; UDP-glucose-sterol glucosyltransferase; UDP-glucose:sterol 3-O-beta-D-glucosyltransferase; UDPG-SGTase; UDPG:sterol glucosyltransferase; sterol 3beta-glucosyltransferase; sterol glucosyltransferase; sterol-beta-D-glucosyltransferase; sterol:UDPG glucosyltransferase; uridine diphosphoglucose-poriferasterol glucosyltransferase; uridine diphosphoglucose-sterol glucosyltransferase): UDP-glucose + Solasodine = UDP + beta-D-glucopyranoside, (3beta,22alpha,25R)-spirosol-5-en-3-yl
